paspaline biosynthesis (MetaCyc pathway; reactions matched in BKMS-react)

1. (2E,6E)-farnesyl diphosphate + isopentenyl diphosphate = diphosphate + geranylgeranyl diphosphate
   enzyme:  (EC 2.5.1); geranylgeranyl diphosphate synthase (EC 2.5.1.29) [Homo sapiens GGPS1; Mus musculus Ggps1; Saccharomyces cerevisiae S288C BTS1; Arabidopsis thaliana GGPPS1, GGPPS2, GGPP3, GGPP4, GGPP6, At2g18620, At3g14510, GGPPS9, At3g20160, At3g29430, At3g32040, SPS1]
   note: natural substrates
   ids: KEGG R02061,R05555; MetaCyc FARNESYLTRANSTRANSFERASE-RXN,RXN0-5180; SABIO-RK 2078; BRENDA BR47565
2. Geranylgeranyl diphosphate + Indoleglycerol phosphate <=> 3-Geranylgeranylindole + D-Glyceraldehyde 3-phosphate + Diphosphate
   enzyme: no enzyme assigned
   note: natural substrates
   ids: MetaCyc RXN-15494
3. 3-Geranylgeranylindole + Oxygen + NADPH + H+ <=> 10,11-Epoxy-3-geranylgeranylindole + NADP+ + H2O
   enzyme:  (EC 1.14.13)
   note: natural substrates
   ids: MetaCyc RXN-15495
4. Emindole SB + Oxygen + NADPH + H+ <=> 14,15-Epoxyemindole SB + NADP+ + H2O
   enzyme:  (EC 1.14.13)
   note: natural substrates
   ids: MetaCyc RXN-15496
5. 10,11-Epoxy-3-geranylgeranylindole <=> Emindole SB
   enzyme: no enzyme assigned
   note: natural substrates
   ids: MetaCyc RXN-15497
6. 14,15-Epoxyemindole SB <=> Paspaline
   enzyme: no enzyme assigned
   note: natural substrates
   ids: MetaCyc RXN-15498
Gene names in square brackets are Swiss-Prot proteins with that EC number.